# SLC25A4
Organism: Homo sapiens
Protein name: ADP/ATP translocase 1

Ligands in cell-cell communication lists:
1. CL(20:4(8Z,11Z,14Z,17Z)/20:4(5Z,8Z,11Z,14Z)/18:2(9Z,12Z)/16:0): listed by MetaLinksDB; metabolite inhibition; score 800
2. PC(18:0/18:0): listed by MetaLinksDB; metabolite inhibition; score 940